# two-component system, glycerol uptake and utilization sensor kinase
KEGG ortholog K02489
Symbol: hk1
EC: 2.7.13.3

## Pathways
  Two-component system (map02020)
